# Zoledronate Action Pathway (SMP0000107, PW000270)

Organism: Homo sapiens
Category: Metabolite Pathway / Drug Action

## Summary
Zoledronate (also named zoledronic acid, Zometa or Reclast) is a type of medication that used to treat numbers of bone diseases because of its affinity for hydroxyapatite. Zoledronate targets farnesyl pyrophosphate (FPP) synthase by inhibiting the function of this enzyme in the mevalonate pathway, which prevent the biosynthesis of Geranyl-PP and farnesyl pyrophosphate. Geranyl-PP and farnesyl pyrophosphate are important for geranylgeranylation and farnesylation of GTPase signalling proteins. Lack of Geranyl-PP and farnesyl pyrophosphate will result in decreased rate of bond resorption and turnover as well as block the osteoclast activity, which lead to an increasing mass gain in bone (i.e. net gain in bone mass).

## Reactions
1. 2 Acetyl-CoA <=> Acetoacetyl-CoA + Coenzyme A; enzyme: Acetyl-CoA acetyltransferase, cytosolic (ACAT2); EC 2.3.1.9; in Cytoplasm
2. Water + Acetoacetyl-CoA + Acetyl-CoA => 3-Hydroxy-3-methylglutaryl-CoA + Coenzyme A; in Cytoplasm
3. 3-Hydroxy-3-methylglutaryl-CoA + NADPH => NADP + Mevalonic acid + Coenzyme A; enzyme: 3-hydroxy-3-methylglutaryl-coenzyme A reductase (HMGCR); EC 1.1.1.34; in Endoplasmic Reticulum
4. Adenosine triphosphate + Mevalonic acid => Mevalonic acid-5P + Adenosine diphosphate; enzyme: Mevalonate kinase (MVK); EC 2.7.1.36; in Cytoplasm
5. Adenosine triphosphate + Mevalonic acid-5P => (S)-5-Diphosphomevalonic acid + Adenosine diphosphate; enzyme: Phosphomevalonate kinase (PMVK); EC 2.7.4.2; in Peroxisome
6. Adenosine triphosphate + (S)-5-Diphosphomevalonic acid => Carbon dioxide + Isopentenyl pyrophosphate + Adenosine diphosphate + Phosphate; enzyme: Diphosphomevalonate decarboxylase (MVD); EC 4.1.1.33; in Cytoplasm
7. Isopentenyl pyrophosphate <=> Dimethylallylpyrophosphate; enzyme: Isopentenyl-diphosphate Delta-isomerase 1 (IDI1); EC 5.3.3.2; in Peroxisome
8. Dimethylallylpyrophosphate + Isopentenyl pyrophosphate => Geranyl-PP + Pyrophosphate; enzyme: Farnesyl pyrophosphate synthase (FDPS), Geranylgeranyl pyrophosphate synthase (GGPS1); in Cytoplasm
9. Isopentenyl pyrophosphate + Geranyl-PP => Farnesyl pyrophosphate + Pyrophosphate; enzyme: Geranylgeranyl pyrophosphate synthase (GGPS1), Farnesyl pyrophosphate synthase (FDPS); in Cytoplasm
10. 2 Farnesyl pyrophosphate + NADPH => Squalene + 2 Pyrophosphate + NADP; enzyme: Squalene synthase (FDFT1); EC 2.5.1.21; in Endoplasmic Reticulum Membrane
11. Oxygen + Squalene + NADPH => Water + (S)-2,3-Epoxysqualene + NADP; enzyme: Squalene monooxygenase (SQLE); EC 1.14.13.132; in Endoplasmic Reticulum Membrane
12. (S)-2,3-Epoxysqualene => Lanosterol; enzyme: Lanosterol synthase (LSS); EC 5.4.99.7; in Cytoplasm
13. Lanosterol + NADPH <=> 24,25-Dihydrolanosterol + NADP; enzyme: Delta(24)-sterol reductase (DHCR24); EC 1.3.1.72; in Endoplasmic Reticulum Membrane
14. Lanosterol + 3 Oxygen + 3 NADPH => 4 Water + Formic acid + 4,4-Dimethylcholesta-8,14,24-trienol + 3 NADP; enzyme: Lanosterol 14-alpha demethylase (CYP51A1); EC 1.14.13.70; in Endoplasmic Reticulum Membrane
15. NADPH + 4,4-Dimethylcholesta-8,14,24-trienol => 4,4-Dimethyl-5a-cholesta-8,24-dien-3-b-ol + NADP; enzyme: Delta(14)-sterol reductase (TM7SF2); EC 1.3.1.70; in Endoplasmic Reticulum Membrane
16. 4,4-Dimethyl-5a-cholesta-8,24-dien-3-b-ol + 3 Oxygen + 3 NADPH => 4 Water + 4a-Methylzymosterol-4-carboxylic acid + 3 NADP; enzyme: Methylsterol monooxygenase 1 (MSMO1); EC 1.14.13.72; in Endoplasmic Reticulum Membrane
17. 4a-Methylzymosterol-4-carboxylic acid + NADP => Carbon dioxide + NADPH + 3-Keto-4-methylzymosterol; enzyme: Sterol-4-alpha-carboxylate 3-dehydrogenase, decarboxylating (NSDHL); EC 1.1.1.170; in Endoplasmic Reticulum Membrane
18. NADPH + 3-Keto-4-methylzymosterol => 4a-Methylzymosterol + NADP; enzyme: 3-keto-steroid reductase (HSD17B7); in Endoplasmic Reticulum Membrane
19. 4a-Methylzymosterol => Zymosterol intermediate 2; spontaneous; in Cytoplasm
20. Zymosterol intermediate 2 + NADPH => 5a-Cholest-8-en-3b-ol + NADP; enzyme: Delta(24)-sterol reductase (DHCR24); EC 1.3.1.72; in Endoplasmic Reticulum Membrane
21. Zymosterol intermediate 2 => 5a-Cholesta-7,24-dien-3b-ol; enzyme: 3-beta-hydroxysteroid-Delta(8),Delta(7)-isomerase (EBP); EC 5.3.3.5; in Endoplasmic Reticulum Membrane
22. 5a-Cholesta-7,24-dien-3b-ol + NADPH <=> Lathosterol + NADP; enzyme: Delta(24)-sterol reductase (DHCR24); EC 1.3.1.72; in Endoplasmic Reticulum Membrane
23. Oxygen + Lathosterol + NADPH <=> 2 Water + 7-Dehydrocholesterol + NADP; enzyme: Lathosterol oxidase (SC5D); EC 1.14.21.6; in Endoplasmic Reticulum Membrane
24. 7-Dehydrocholesterol => Vitamin D3; spontaneous; in Cytoplasm
25. 7-Dehydrocholesterol => 8-Dehydrocholesterol; spontaneous; in Cytoplasm
26. NADPH + 7-Dehydrocholesterol => Cholesterol + NADP; enzyme: 3-beta-hydroxysteroid-Delta(8),Delta(7)-isomerase (EBP); EC 5.3.3.5; in Endoplasmic Reticulum Membrane
27. Cholesterol + Fatty acid => Water + Cholesterol Ester; enzyme: Sterol O-acyltransferase 1 (SOAT1) in Peroxisome, Lysosomal acid lipase/cholesteryl ester hydrolase (LIPA); EC 3.1.1.13; in Lysosome
28. Lathosterol => 5a-Cholest-8-en-3b-ol; enzyme: 3-beta-hydroxysteroid-Delta(8),Delta(7)-isomerase (EBP); EC 5.3.3.5; in Endoplasmic Reticulum Membrane
29. 5a-Cholesta-7,24-dien-3b-ol => 7-Dehydrodesmosterol; in Cytoplasm
30. 7-Dehydrodesmosterol + NADPH <=> 7-Dehydrocholesterol + NADP; enzyme: Delta(24)-sterol reductase (DHCR24); EC 1.3.1.72; in Endoplasmic Reticulum Membrane
31. 7-Dehydrodesmosterol => Desmosterol; in Cytoplasm
32. Desmosterol + NADPH <=> Cholesterol + NADP; enzyme: Delta(24)-sterol reductase (DHCR24); EC 1.3.1.72; in Endoplasmic Reticulum Membrane
33. 4,4-Dimethyl-5a-cholesta-8,24-dien-3-b-ol + NADPH => 4,4-Dimethyl-5a-cholesta-8-en-3b-ol + NADP; enzyme: Delta(24)-sterol reductase (DHCR24); EC 1.3.1.72; in Endoplasmic Reticulum Membrane

## Regulation
Inhibition (-): Zoledronate inhibition of; Farnesyl pyrophosphate synthase (FDPS) [Cytosol]; Zoledronate [Cytosol]

## Linked pathways
Butyrate Metabolism (SMP0000073) via Acetoacetyl-CoA; Valine, Leucine, and Isoleucine Degradation (SMP0000032) via Acetyl-CoA; Bile Acid Biosynthesis (SMP0000035) via Cholesterol; Fatty Acid Metabolism (SMP0000051) via Acetyl-CoA; Zoledronate inhibition of; Tryptophan Metabolism (SMP0000063) via Acetyl-CoA; Pyruvate Metabolism (SMP0000060) via Acetoacetyl-CoA, Acetyl-CoA; Steroidogenesis (SMP0000130) via Cholesterol

## Proteins
Squalene monooxygenase (SQLE, Q14534); Lysosomal acid lipase/cholesteryl ester hydrolase (LIPA, P38571); Sterol O-acyltransferase 1 (SOAT1, P35610); Acetyl-CoA acetyltransferase, cytosolic (ACAT2, Q9BWD1); Lanosterol 14-alpha demethylase (CYP51A1, Q16850); Sterol-4-alpha-carboxylate 3-dehydrogenase, decarboxylating (NSDHL, Q15738); Squalene synthase (FDFT1, P37268); Methylsterol monooxygenase 1 (MSMO1, Q15800); Delta(14)-sterol reductase (TM7SF2, O76062); Lathosterol oxidase (SC5D, O75845); Lanosterol synthase (LSS, P48449); 3-keto-steroid reductase (HSD17B7, P56937); Farnesyl pyrophosphate synthase (FDPS, P14324); Geranylgeranyl pyrophosphate synthase (GGPS1, O95749); Mevalonate kinase (MVK, Q03426); Isopentenyl-diphosphate Delta-isomerase 1 (IDI1, Q13907); 3-beta-hydroxysteroid-Delta(8),Delta(7)-isomerase (EBP, Q15125); Delta(24)-sterol reductase (DHCR24, Q15392); Phosphomevalonate kinase (PMVK, Q15126); Diphosphomevalonate decarboxylase (MVD, P53602); 3-hydroxy-3-methylglutaryl-coenzyme A reductase (HMGCR, P04035)

## Metabolites
(S)-2,3-Epoxysqualene; (S)-5-Diphosphomevalonic acid; 24,25-Dihydrolanosterol; 3-Hydroxy-3-methylglutaryl-CoA; 3-Keto-4-methylzymosterol; 4,4-Dimethyl-5a-cholesta-8,24-dien-3-b-ol; 4,4-Dimethyl-5a-cholesta-8-en-3b-ol; 4,4-Dimethylcholesta-8,14,24-trienol; 4a-Methylzymosterol; 4a-Methylzymosterol-4-carboxylic acid; 5a-Cholest-8-en-3b-ol; 5a-Cholesta-7,24-dien-3b-ol; 7-Dehydrocholesterol; 7-Dehydrodesmosterol; 8-Dehydrocholesterol; Acetoacetyl-CoA; Acetyl-CoA; Adenosine diphosphate; Adenosine triphosphate; Carbon dioxide; Cholesterol; Cholesterol Ester; Coenzyme A; Desmosterol; Dimethylallylpyrophosphate; Farnesyl pyrophosphate; Fatty acid; Formic acid; Geranyl-PP; Isopentenyl pyrophosphate; Lanosterol; Lathosterol; Mevalonic acid; Mevalonic acid-5P; NADP; NADPH; Oxygen; Phosphate; Pyrophosphate; Squalene; Vitamin D3; Water; Zoledronate; Zymosterol intermediate 2

## References
PMID 12590887, PMID 1968462, PMID 7584026, PMID 14702039, PMID 7911016, PMID 14574404, PMID 1358203, PMID 7913309